18:2delta9cis,12trans (cpd25090) in ModelSEED biochemistry

formula C18H31O2, charge -1, mass 280.0; SMILES CCCCC/C=C/C/C=C\CCCCCCCC(=O)[O-]; InChIKey OYHQOLUKZRVURQ-KQHSAVHASA-M

Synonyms: (9Z,12E)-octadeca-9,12-dienoate; (9Z,12E)-octadecadienoate; trans-delta12 linoleate; trans-delta12 linoleic acid

MetaCyc CPD-8203

Formed in:
- Oleate <=> 2 H+ + 18:2delta9cis,12trans (rxn24889)
- H2O + NADP + 9-octadecenal <=> NADPH + 4 H+ + 18:2delta9cis,12trans (rxn36456, EC 1.2.1.5)
- H2O + NAD + 9-octadecenal <=> NADH + 4 H+ + 18:2delta9cis,12trans (rxn36457, EC 1.2.1.5)
Consumed in:
- 18:2delta9cis,12trans => 9-hydroxy-18:2delta10trans,12trans (rxn24890)